Curated chemical-gene interactions, Comparative Toxicogenomics Database
Organism: Mus musculus

The compound results in decreased activity of protein:
- Cyp1a2 (PMID 19140158)

Interactions in context:
- the compound inhibits the reaction [trimethyltin results in increased expression of AIF1 protein] (PMID 26756313)
- the compound inhibits the reaction [trimethyltin results in increased expression of BAX protein] (PMID 26756313)
- the compound inhibits the reaction [trimethyltin results in decreased expression of BCL2 protein] (PMID 26756313)
- the compound inhibits the reaction [trimethyltin results in increased expression of CASP3 protein modified form] (PMID 26756313)
- the compound inhibits the reaction [trimethyltin results in increased expression of GFAP protein] (PMID 26756313)
- the compound inhibits the reaction [trimethyltin results in increased expression of HMOX1 protein] (PMID 26756313)
- the compound inhibits the reaction [trimethyltin results in increased phosphorylation of MAPK8 protein] (PMID 26756313)
- the compound inhibits the reaction [trimethyltin results in increased phosphorylation of MAPK9 protein] (PMID 26756313)
- the compound inhibits the reaction [trimethyltin results in increased phosphorylation of NFKBIA protein] (PMID 26756313)
- the compound inhibits the reaction [trimethyltin results in increased expression of NOS2 protein] (PMID 26756313)
- bisphenol A diglycidyl ether inhibits the reaction [the compound binds to and results in increased activity of PPARG protein] (PMID 20064974)
- the compound binds to and results in increased activity of PPARG protein (PMID 20064974)
- the compound inhibits the reaction [trimethyltin results in increased secretion of TNF protein] (PMID 26756313)

Effects on cell and tissue processes:
- the compound inhibits the reaction [trimethyltin results in increased astrocyte activation], in Hippocampus (PMID 26756313)
- the compound promotes the reaction [[[1-Methyl-3-isobutylxanthine co-treated with INS1 protein] affects cellular lipid metabolic process] which results in increased abundance of Lipids], in 3T3-L1 Cells (PMID 34323617)
- the compound promotes the reaction [[[Dexamethasone co-treated with 1-Methyl-3-isobutylxanthine co-treated with INS1 protein] affects cellular lipid metabolic process] which results in increased abundance of Lipids], in 3T3-L1 Cells (PMID 34323617)
- the compound promotes the reaction [[[Dexamethasone co-treated with 1-Methyl-3-isobutylxanthine co-treated with INS1 protein] affects cellular lipid metabolic process] which results in increased abundance of Lipids], in Skull, Bone Marrow, Stromal Cells, Cell Line (PMID 34323617)
- the compound inhibits the reaction [trimethyltin results in increased positive regulation of apoptotic DNA fragmentation], in Neural Stem Cells, Cell Line, Tumor (PMID 26756313)
- the compound inhibits the reaction [trimethyltin results in increased positive regulation of glial cell proliferation], in Hippocampus (PMID 26756313)
- the compound inhibits the reaction [trimethyltin results in increased positive regulation of JNK cascade], in Neural Stem Cells, Cell Line, Tumor (PMID 26756313)
- the compound inhibits the reaction [trimethyltin results in increased positive regulation of JNK cascade], in Hippocampus (PMID 26756313)
- the compound inhibits the reaction [trimethyltin results in increased positive regulation of JNK cascade], in Microglia, Cell Line (PMID 26756313)
- the compound inhibits the reaction [trimethyltin results in increased positive regulation of microglial cell activation], in Hippocampus (PMID 26756313)
- the compound inhibits the reaction [trimethyltin results in increased positive regulation of neuron apoptotic process], in Hippocampus (PMID 26756313)
- the compound inhibits the reaction [trimethyltin results in increased positive regulation of NF-kappaB transcription factor activity], in Microglia, Cell Line (PMID 26756313)
- the compound inhibits the reaction [trimethyltin results in increased positive regulation of nitric oxide biosynthetic process], in Microglia, Cell Line (PMID 26756313)
- the compound inhibits the reaction [trimethyltin results in increased positive regulation of p38MAPK cascade], in Neural Stem Cells, Cell Line, Tumor (PMID 26756313)
- the compound inhibits the reaction [trimethyltin results in increased positive regulation of p38MAPK cascade], in Hippocampus (PMID 26756313)
- the compound inhibits the reaction [trimethyltin results in increased positive regulation of p38MAPK cascade], in Microglia, Cell Line (PMID 26756313)
- the compound inhibits the reaction [trimethyltin results in increased positive regulation of reactive oxygen species biosynthetic process], in Neural Stem Cells, Cell Line, Tumor (PMID 26756313)
- the compound inhibits the reaction [trimethyltin results in increased positive regulation of reactive oxygen species biosynthetic process], in Microglia, Cell Line (PMID 26756313)
- the compound inhibits the reaction [trimethyltin results in increased protein oxidation], in Neural Stem Cells, Cell Line, Tumor (PMID 26756313)
- the compound inhibits the reaction [trimethyltin results in increased protein oxidation], in Hippocampus (PMID 26756313)

Compound: magnolol (MeSH C005498)
